# N1-Hydroxy-N1-succinylputrescine + Oxygen + NADH <=> 4-[[(3S)-4-Amino-3-hydroxybutyl]-hydroxyamino]-4-oxobutanoic acid + H2O + NAD+
KEGG reaction R13589

## Equation
N1-Hydroxy-N1-succinylputrescine + Oxygen + NADH <=> 4-[[(3S)-4-Amino-3-hydroxybutyl]-hydroxyamino]-4-oxobutanoic acid + H2O + NAD+

## Pathways
Biosynthesis of various siderophores (map00975)
Metabolic pathways (map01100)
Biosynthesis of secondary metabolites (map01110)

## Modules
Alcaligin biosynthesis, putrescine => alcaligin (M01056)

## Enzymes
(EC 1.14.13.-)

## Orthologs
hydroxy-succinyl-putrescine oxygenase (alcE, K28699)
